Curated chemical-gene interactions, Comparative Toxicogenomics Database
Organism: Bos taurus

The compound results in decreased expression of mRNA:
- GPX1, SOD1 (PMID 21256206)

The compound results in decreased activity of protein:
- CAT (PMID 32659472)

Effects on cell and tissue processes:
- 4-(4-fluorophenyl)-2-(4-hydroxyphenyl)-5-(4-pyridyl)imidazole inhibits the reaction [[the compound results in increased positive regulation of extracellular matrix constituent secretion] which results in increased DNA transport], in Neutrophils, Extracellular Traps (PMID 32659472)
- diphenyleneiodonium inhibits the reaction [[the compound results in increased positive regulation of extracellular matrix constituent secretion] which results in increased DNA transport], in Neutrophils, Extracellular Traps (PMID 32659472)
- [the compound results in increased positive regulation of extracellular matrix constituent secretion] which results in increased DNA transport, in Neutrophils, Extracellular Traps (PMID 32659472)
- U 0126 inhibits the reaction [[the compound results in increased positive regulation of extracellular matrix constituent secretion] which results in increased DNA transport], in Neutrophils, Extracellular Traps (PMID 32659472)
- the compound results in increased negative regulation of superoxide dismutase activity, in Neutrophils (PMID 32659472)
- the compound results in increased positive regulation of ERK1 and ERK2 cascade, in Neutrophils (PMID 32659472)
- 4-(4-fluorophenyl)-2-(4-hydroxyphenyl)-5-(4-pyridyl)imidazole inhibits the reaction [the compound results in increased positive regulation of extracellular matrix constituent secretion], in Neutrophils, Extracellular Traps (PMID 32659472)
- diphenyleneiodonium inhibits the reaction [the compound results in increased positive regulation of extracellular matrix constituent secretion], in Neutrophils, Extracellular Traps (PMID 32659472)
- the compound results in increased positive regulation of extracellular matrix constituent secretion, in Neutrophils, Extracellular Traps (PMID 32659472)
- U 0126 inhibits the reaction [the compound results in increased positive regulation of extracellular matrix constituent secretion], in Neutrophils, Extracellular Traps (PMID 32659472)
- the compound results in increased positive regulation of p38MAPK cascade, in Neutrophils (PMID 32659472)
- 4-(4-fluorophenyl)-2-(4-hydroxyphenyl)-5-(4-pyridyl)imidazole inhibits the reaction [the compound results in increased positive regulation of reactive oxygen species biosynthetic process], in Neutrophils (PMID 32659472)
- diphenyleneiodonium inhibits the reaction [the compound results in increased positive regulation of reactive oxygen species biosynthetic process], in Neutrophils (PMID 32659472)
- the compound results in increased positive regulation of reactive oxygen species biosynthetic process, in Neutrophils (PMID 32659472)
- U 0126 inhibits the reaction [the compound results in increased positive regulation of reactive oxygen species biosynthetic process], in Neutrophils (PMID 32659472)

Compound: fumonisin B1 (MeSH C056933)
